Ligand: Itgam
Organism: Mus musculus
Protein name: Integrin alpha-M

Receptors in cell-cell communication lists:
- Gp1ba (Platelet glycoprotein Ib alpha chain): listed by NicheNet v1; predicted
- Icam1 (Intercellular adhesion molecule 1): listed by NicheNet v1; most lists have ligand and receptor the other way round
- Icam2 (Intercellular adhesion molecule 2): listed by NicheNet v1; most lists have ligand and receptor the other way round; predicted
- Jam3 (Junctional adhesion molecule C): listed by NicheNet v1; predicted
- Plaur (Urokinase plasminogen activator surface receptor): listed by NicheNet v1; predicted